A KEGG ortholog group

## Pathways
* Two-component system (map02020)
* Quorum sensing (map02024)
* Biofilm formation - Vibrio cholerae (map05111)

## Functional classification
* KEGG Orthology (KO) > Brite Hierarchies > Protein families: genetic information processing > Transcription factors
* Transcription factors > Prokaryotic type > Helix-turn-helix > TetR/AcrR family

Name of this ortholog: TetR/AcrR family transcriptional regulator, hemagglutinin/protease regulatory protein
KEGG ortholog K10913
Symbol: hapR, luxR, litR

## Cross-references
* COG: COG1309

## References
* Fidopiastis PM et al. LitR, a new transcriptional activator in Vibrio fischeri, regulates luminescence and symbiotic light organ colonization. Mol Microbiol 45:131-43 (2002) doi:10.1046/j.1365-2958.2002.02996.x
